Reaction class: C1b-C2a:C1b-*:C5a-C2c; C5a-C2c:C8y+*-*+C6a:C1b+O5a-C2a+O2a; C8y-C8y:C5a+*-*+O2a:C8x+C8x-C8x+C8x; O5a-O2a:*-C8y:C5a-C2c
KEGG reaction class RC03234 (atom-type changes at the reaction centre, the different atoms and the matched atoms)

## Substrate-product pairs
  3-[(1-Carboxyvinyl)oxy]benzoate / 6-Amino-6-deoxyfutalosine

## Reactions
  S-Adenosyl-L-methionine + 3-[(1-Carboxyvinyl)oxy]benzoate + H2O <=> 6-Amino-6-deoxyfutalosine + L-Methionine + HCO3- (R10667)

## Pathways
  Ubiquinone and other terpenoid-quinone biosynthesis (rn00130)
  Metabolic pathways (rn01100)
  Biosynthesis of secondary metabolites (rn01110)
  Biosynthesis of cofactors (rn01240)

## Orthologs
  aminodeoxyfutalosine synthase [EC:2.5.1.120] (K18285)
